Organism: Homo sapiens
Source: GPCRdb, functional category of intercellular communication
Parent category: receptor

Members (1):
CASR

Category: class c glutamate ion